ceramide glucosyltransferase
Rhea reaction RHEA:12088

Enzyme classification: EC 2.4.1.80, ceramide glucosyltransferase
Equation: an N-acylsphing-4-enine + UDP-alpha-D-glucose = a beta-D-glucosyl-(1<->1')-N-acylsphing-4-enine + UDP + H(+)
Left side:
- an N-acylsphing-4-enine [N-acylsphingosine]: CHEBI:52639; formula C19H36NO3R, charge 0; SMILES [1*]C(=O)N[C@@H](CO)[C@H](O)/C=C/CCCCCCCCCCCCC
- UDP-alpha-D-glucose [UDP-α-D-glucose(2−)]: CHEBI:58885; formula C15H22N2O17P2, charge -2; SMILES O=c1ccn([C@@H]2O[C@H](COP(=O)([O-])OP(=O)([O-])O[C@H]3O[C@H](CO)[C@@H](O)[C@H](O)[C@H]3O)[C@@H](O)[C@H]2O)c(=O)[nH]1
Right side:
- a beta-D-glucosyl-(1<->1')-N-acylsphing-4-enine [β-D-glucosyl-N-acylsphingosine]: CHEBI:22801; formula C25H46NO8R, charge 0; SMILES *C(=O)N[C@@H](CO[C@@H]1O[C@H](CO)[C@@H](O)[C@H](O)[C@H]1O)[C@H](O)/C=C/CCCCCCCCCCCCC
- UDP [UDP(3−)]: CHEBI:58223; formula C9H11N2O12P2, charge -3; SMILES O=c1ccn([C@@H]2O[C@H](COP(=O)([O-])OP(=O)([O-])[O-])[C@@H](O)[C@H]2O)c(=O)[nH]1
- H(+) [hydron]: CHEBI:15378; formula H, charge 1; SMILES [H+]
Reaction SMILES (left to right): [1*]C(=O)N[C@@H](CO)[C@H](O)/C=C/CCCCCCCCCCCCC.O=C1C=CN([C@@H]2O[C@H](COP(=O)([O-])OP(=O)([O-])O[C@H]3O[C@H](CO)[C@@H](O)[C@H](O)[C@H]3O)[C@@H](O)[C@H]2O)C(=O)N1>>*C(=O)N[C@@H](CO[C@@H]1O[C@H](CO)[C@@H](O)[C@H](O)[C@H]1O)[C@H](O)/C=C/CCCCCCCCCCCCC.O=C1C=CN([C@@H]2O[C@H](COP(=O)([O-])OP(=O)([O-])[O-])[C@@H](O)[C@H]2O)C(=O)N1.[H+]
Status: approved, chemically balanced.
Gene Ontology function: GO:0008120 ceramide glucosyltransferase activity
Cross-references: Reactome R-HSA-1638104.4; MetaCyc CERAMIDE-GLUCOSYLTRANSFERASE-RXN; KEGG R01497

Enzymes curated in Swiss-Prot (15 proteins, 12 organisms):
- Caenorhabditis elegans: cgt-2, Ceramide glucosyltransferase 2 (G5EC84; physiological direction left-to-right; experimental; PMID:11443131, PMID:21325339); cgt-1, Ceramide glucosyltransferase 1 (O18037; physiological direction left-to-right; experimental; PMID:21325339); cgt-3, Ceramide glucosyltransferase 3 (Q21054; physiological direction left-to-right; experimental; PMID:21325339)
- Candida albicans (strain SC5314 / ATCC MYA-2876) (Yeast): HSX11, Ceramide glucosyltransferase (Q5AMQ4; experimental; PMID:11443131)
- Cryptococcus neoformans (strain H99 / ATCC 208821 / CBS 10515 / FGSC 9487) (Cryptococcus neoformans var. grubii serotype A): GCS1, Ceramide glucosyltransferase (J9W453; experimental; PMID:16741577)
- Homo sapiens (Human): UGCG, Ceramide glucosyltransferase (Q16739; physiological direction left-to-right; experimental; PMID:8643456)
- Komagataella phaffii (strain GS115 / ATCC 20864) (Yeast) (Pichia pastoris): PAS_chr3_0357, Ceramide glucosyltransferase (C4R4B3; experimental; PMID:11443131)
- Mus musculus (Mouse): Ugcg, Ceramide glucosyltransferase (O88693; physiological direction left-to-right; experimental; PMID:10430909)
- Pyricularia oryzae (strain 70-15 / ATCC MYA-4617 / FGSC 8958) (Rice blast fungus) (Magnaporthe oryzae): MGG_10668, Ceramide glucosyltransferase (G4MS28; experimental; PMID:11443131)
- Rattus norvegicus (Rat): Ugcg, Ceramide glucosyltransferase (Q9R0E0; physiological direction left-to-right; experimental; PMID:10393098)
- Xenopus laevis (African clawed frog): ugcg-b, Ceramide glucosyltransferase-B (Q5U4S8; physiological direction left-to-right; by similarity); ugcg-a, Ceramide glucosyltransferase-A (Q8AY29; physiological direction left-to-right; experimental; PMID:18095347)
- Aspergillus nidulans (strain FGSC A4 / ATCC 38163 / CBS 112.46 / NRRL 194 / M139) (Emericella nidulans): gcsA, Ceramide glucosyltransferase (A0A1U8QQU5; physiological direction left-to-right; by similarity)
- Gibberella zeae (strain ATCC MYA-4620 / CBS 123657 / FGSC 9075 / NRRL 31084 / PH-1) (Wheat head blight fungus) (Fusarium graminearum): GCS1, Ceramide glucosyltransferase (I1RPI4; curator inference; PMID:17908205)
- Xenopus tropicalis (Western clawed frog) (Silurana tropicalis): ugcg, Ceramide glucosyltransferase (Q5BL38; by similarity)

Literature: PMID:8567691, PMID:12692077, PMID:10393098, PMID:11443131, PMID:18095347, PMID:21325339, PMID:8643456
